Kinetic measurements of one enzymatic reaction
Campylobacter jejuni: cytidine diphosphoramidate kinase (EC 2.7.1.224), Cj1415c (Q0P8J9). Source: Cytidine Diphosphoramidate Kinase: An Enzyme Required for the Biosynthesis of the O-Methyl Phosphoramidate Modification in the Capsular Polysaccharides of Campylobacter jejuni (PMID 29578334).
  - forward direction

Reaction: ATP + Uridine 5'-diphosphoramidate <-> ADP + Uridine 3'-phospho-5'-diphosphoramidate (SABIO-RK)